Organism: Bos taurus
Type: enzyme
General function: Involved in calcium ion binding

Associated metabolites
Calcium

Protein: CDH8 protein (gene CDH8, UniProt A2VDQ2, BMDBP02703)